Kinetic measurements of one enzymatic reaction
Homo sapiens: enzyme, RHEB (Q15382). Source: Quantification of the effect of amino acids on an integrated mTOR and insulin signaling pathway (PMID 19756306).
  forward direction; activated by Amino acid; Hill coefficient(Amino acid) 0.8, S_half(Amino acid) 2e-10 M
  forward direction; activated by Amino acid; S_half(Amino acid) 2e-10 M, Hill coefficient(Amino acid) 0.8, S_half(RhebGTP) 2e-07 M, Hill coefficient(RhebGTP) 2

Reaction: RhebGTP <-> RhebGTP (SABIO-RK)